Causal activity model. Organism: Saccharomyces cerevisiae S288C.

1. glycerol-3-phosphate dehydrogenase [NAD(P)+] activity, enabled by GPD1 [GO_REF:0000123]
   hydron + glycerone phosphate(2-) + NADH(2-) => NAD(1-) + sn-glycerol 3-phosphate(2-) [GO_REF:0000123]
   occurs in: cytosol [GO_REF:0000123]
   part of: phosphatidic acid biosynthetic process [GO_REF:0000123]
   provides input for step 4 (GPT2 glycerol-3-phosphate O-acyltransferase activity) [GO_REF:0000123]; step 3 (SCT1 glycerol-3-phosphate O-acyltransferase activity) [GO_REF:0000123]
2. glycerol-3-phosphate dehydrogenase [NAD(P)+] activity, enabled by GPD2 [GO_REF:0000123]
   NADH(2-) + hydron + glycerone phosphate(2-) => sn-glycerol 3-phosphate(2-) + NAD(1-) [GO_REF:0000123]
   occurs in: cytosol [GO_REF:0000123]
   part of: phosphatidic acid biosynthetic process [GO_REF:0000123]
   provides input for step 4 (GPT2 glycerol-3-phosphate O-acyltransferase activity) [GO_REF:0000123]; step 3 (SCT1 glycerol-3-phosphate O-acyltransferase activity) [GO_REF:0000123]
3. glycerol-3-phosphate O-acyltransferase activity, enabled by SCT1 [GO_REF:0000123]
   sn-glycerol 3-phosphate(2-) + long-chain fatty acyl-CoA => coenzyme A(4-) + 1-acyl-sn-glycerol 3-phosphate [GO_REF:0000123]
   occurs in: cytosol [GO_REF:0000123]
   part of: phosphatidic acid biosynthetic process [GO_REF:0000123]
   provides input for step 8 (SLC1 1-acylglycerol-3-phosphate O-acyltransferase activity) [GO_REF:0000123]
4. glycerol-3-phosphate O-acyltransferase activity, enabled by GPT2 [GO_REF:0000123]
   long-chain fatty acyl-CoA + sn-glycerol 3-phosphate(2-) => 1-acyl-sn-glycerol 3-phosphate + coenzyme A(4-) [GO_REF:0000123]
   occurs in: cytosol [GO_REF:0000123]
   part of: phosphatidic acid biosynthetic process [GO_REF:0000123]
   provides input for step 8 (SLC1 1-acylglycerol-3-phosphate O-acyltransferase activity) [GO_REF:0000123]
5. glycerone-phosphate O-acyltransferase activity, enabled by GPT2 [GO_REF:0000123]
   long-chain fatty acyl-CoA + glycerone phosphate(2-) => 1-acylglycerone 3-phosphate + coenzyme A(4-) [GO_REF:0000123]
   occurs in: cytosol [GO_REF:0000123]
   part of: phosphatidic acid biosynthetic process [GO_REF:0000123]
   provides input for step 7 (AYR1 acylglycerone-phosphate reductase (NADP+) activity) [GO_REF:0000123]
6. glycerone-phosphate O-acyltransferase activity, enabled by SCT1 [GO_REF:0000123]
   long-chain fatty acyl-CoA + glycerone phosphate(2-) => 1-acylglycerone 3-phosphate + coenzyme A(4-) [GO_REF:0000123]
   occurs in: cytosol [GO_REF:0000123]
   part of: phosphatidic acid biosynthetic process [GO_REF:0000123]
   provides input for step 7 (AYR1 acylglycerone-phosphate reductase (NADP+) activity) [GO_REF:0000123]
7. acylglycerone-phosphate reductase (NADP+) activity, enabled by AYR1 [GO_REF:0000123]
   1-acylglycerone 3-phosphate + NADPH(4-) => hydron + 1-acyl-sn-glycerol 3-phosphate + NADP(3-) [GO_REF:0000123]
   occurs in: cytosol [GO_REF:0000123]
   part of: phosphatidic acid biosynthetic process [GO_REF:0000123]
   provides input for step 8 (SLC1 1-acylglycerol-3-phosphate O-acyltransferase activity) [GO_REF:0000123]
8. 1-acylglycerol-3-phosphate O-acyltransferase activity, enabled by SLC1 [GO_REF:0000123]
   1-acyl-sn-glycerol 3-phosphate + acyl-CoA => 1,2-diacyl-sn-glycerol 3-phosphate + coenzyme A(4-) [GO_REF:0000123]
   occurs in: cytosol [GO_REF:0000123]
   part of: phosphatidic acid biosynthetic process [GO_REF:0000123]

Gene products: AYR1, GPD1, GPD2, GPT2, SCT1, SLC1

Model: superpathway of phosphatidate biosynthesis